Carbohydrate degradation in Bacillus subtilis (strain 168)

Class: Carbohydrate degradation

Member: Ribulose-phosphate 3-epimerase, gene rpe (BSU15790), UniProt O34557, EC 5.1.3.1
  D-ribulose 5-phosphate = D-xylulose 5-phosphate [RHEA:13677]
  Cofactors: a divalent metal cation
  Evidence for the pathway: by sequence model
